Pathway figure: Principle biosynthetic pathway leading to synthesis of secondary metabolites []
Paper: Effect of CO2 Enrichment on Synthesis of Some Primary and Secondary Metabolites in Ginger (Zingiber officinale Roscoe). Ali Ghasemzadeh, et al. Int J Mol Sci. 2011;12(2):1101-1114. PMC3083693, F1
